# 5-HT (made or released through TPH1+SLC6A4)
Organism: Homo sapiens

Receptors in cell-cell communication lists:
HTR1A (5-hydroxytryptamine receptor 1A): listed by CellPhoneDB v5; Signaling by Serotonin; ligand-receptor
HTR1B (5-hydroxytryptamine receptor 1B): listed by CellPhoneDB v5; Signaling by Serotonin; ligand-receptor
HTR1D (5-hydroxytryptamine receptor 1D): listed by CellPhoneDB v5; Signaling by Serotonin; ligand-receptor
HTR1E (5-hydroxytryptamine receptor 1E): listed by CellPhoneDB v5; Signaling by Serotonin; ligand-receptor
HTR1F (5-hydroxytryptamine receptor 1F): listed by CellPhoneDB v5; Signaling by Serotonin; ligand-receptor
HTR2A (5-hydroxytryptamine receptor 2A): listed by CellPhoneDB v5; Signaling by Serotonin; ligand-receptor
HTR2B (5-hydroxytryptamine receptor 2B): listed by CellPhoneDB v5; Signaling by Serotonin; ligand-receptor
HTR2C (5-hydroxytryptamine receptor 2C): listed by CellPhoneDB v5; Signaling by Serotonin; ligand-receptor
HTR3A+HTR3B+HTR3C+HTR3D+HTR3E: listed by CellPhoneDB v5; Signaling by Serotonin; ligand-receptor
HTR4 (5-hydroxytryptamine receptor 4): listed by CellPhoneDB v5; Signaling by Serotonin; ligand-receptor
HTR5A (5-hydroxytryptamine receptor 5A): listed by CellPhoneDB v5; Signaling by Serotonin; ligand-receptor
HTR6 (5-hydroxytryptamine receptor 6): listed by CellPhoneDB v5; Signaling by Serotonin; ligand-receptor
HTR7 (5-hydroxytryptamine receptor 7): listed by CellPhoneDB v5; Signaling by Serotonin; ligand-receptor